Relations of Homo sapiens TRIL in Comparative Toxicogenomics Database, through Pathway Commons
Pathway Commons computed the links between genes from records about chemicals. Many just mean that two genes share a chemical or a treatment in the cited papers.

TRIL has its expression controlled by INS [PMID 28628672]; NOG [PMID 27188386]; TGFB1 [PMID 30165855].
TRIL is affected by (+)-catechin [PMID 24763279]; 17beta-estradiol [PMID 30165855, 31614463]; 3-isobutyl-1-methyl-7H-xanthine [PMID 28628672]; Arsenic Trioxide [PMID 26705709]; all-trans-retinoic acid [PMID 21934132, 23724009]; atrazine [PMID 22378314]; benzo[a]pyrene [PMID 27901495]; bisphenol A [PMID 25181051, 27685785, 30816183]; dexamethasone [PMID 28628672]; dorsomorphin [PMID 27188386]; indometacin [PMID 28628672]; iron dichloride [PMID 35984750]; methylmercury chloride [PMID 28001369]; nickel atom [PMID 24768652, 25583101]; paracetamol [PMID 26690555]; pentanal [PMID 26079696]; phenylmercury acetate [PMID 27188386]; testosterone enanthate [PMID 17440010]; trichostatin A [PMID 24935251, 26272509, 26705709, 27188386]; urethane [PMID 28818685]; valproic acid [PMID 23179753, 24935251, 25979313, 27188386, 28001369, 29154799].